GNAI2 (Homo sapiens): relations recorded in INOH
Pathway Commons derived these pairs by rule from the database's reactions. Any PMIDs belong to those reactions, and may not test the pair. Where INOH names a whole class, such as kinases, every member is listed, tested or not.

GNAI2 is in a complex with RGS1 [PMID 14762218]; RGS10 [PMID 14762218]; RGS11 [PMID 14762218]; RGS12 [PMID 14762218]; RGS13 [PMID 14762218]; RGS14 [PMID 14762218]; RGS16 [PMID 14762218]; RGS17 [PMID 14762218]; RGS18 [PMID 14762218]; RGS19 [PMID 14762218]; RGS2 [PMID 14762218]; RGS20 [PMID 14762218]; RGS3 [PMID 14762218]; RGS4 [PMID 14762218]; RGS5 [PMID 14762218]; RGS6 [PMID 14762218]; RGS7 [PMID 14762218]; RGS8 [PMID 14762218]; RGS9 [PMID 14762218].